S-[(2R)-succino]-L-cysteine + O2 = S-[(2R)-succino]-(hydroxyimino)ethanethiol + CO2 + H2O
Rhea reaction RHEA:82383

Left side:
- S-[(2R)-succino]-L-cysteine [S-[(2R)-succino]-L-cysteine(2−)]: CHEBI:231917; formula C7H9NO6S, charge -2; SMILES [NH3+][C@@H](CS[C@H](CC(=O)[O-])C(=O)[O-])C(=O)[O-]
- O2 [dioxygen]: CHEBI:15379; formula O2, charge 0; SMILES O=O
Right side:
- S-[(2R)-succino]-(hydroxyimino)ethanethiol [(2R)-S-succinyl-2-(hydroxyimino)ethanethiol(2−)]: CHEBI:231918; formula C6H7NO5S, charge -2; SMILES O=C([O-])C[C@@H](SCC=NO)C(=O)[O-]
- CO2 [carbon dioxide]: CHEBI:16526; formula CO2, charge 0; SMILES O=C=O
- H2O [water]: CHEBI:15377; formula H2O, charge 0; SMILES O
Reaction SMILES (left to right): [NH3+][C@@H](CS[C@H](CC(=O)[O-])C(=O)[O-])C(=O)[O-].O=O>>O=C([O-])C[C@@H](SCC=NO)C(=O)[O-].O=C=O.[H]O[H]
Status: approved, chemically balanced.

Enzymes curated in Swiss-Prot (1 proteins, 1 organisms):
- Pseudomonas aeruginosa (strain ATCC 15692 / DSM 22644 / CIP 104116 / JCM 14847 / LMG 12228 / 1C / PRS 101 / PAO1): flcE, S-succinyl-2-(hydroxyimino)ethanethiol synthase (Q9HY90; physiological direction left-to-right; experimental; PMID:34793213)

Literature: PMID:34793213, PMID:39220707
